uncharacterized protein
KEGG ortholog K07101

Genes in model organisms:
  Saccharomyces cerevisiae (budding yeast): XPT1
  Schizosaccharomyces pombe (fission yeast): hpt1
